Type: protein
Organism: Homo sapiens

Curated causal relations that act on it:
1. AKT2 (RAC-beta serine/threonine-protein kinase) stabilizes [this protein] by phosphorylation at Ser1466 (YSRASINsLLSDKRS), Ser1463 (IVNYSRAsINSLLSD), Ser1424 (SYELPARsQIGQKSP).
  Evidence (PMID 29301787; Mus musculus): Akt2 (Protein Kinase B Beta) Stabilizes [this protein], a Copper Transporter for Extracellular Superoxide Dismutase, in Vascular Smooth Muscle: Novel Mechanism to Limit Endothelial Dysfunction in Type 2 Diabetes Mellitus Immunoprecipitation, in vitro kinase assay, and mass spectrometry analysis reveal that insulin stimulates Akt2 binding to [this protein] to induce phosphorylation at Ser1424/1463/1466

Regulated entity: ATP7A
Identifier: Q04656
Protein name: Copper-transporting ATPase 1